MNXR134152: carboxylesterase

Reaction: 3-(2,2-dichlorovinyl)-2,2-dimethylcyclopropanecarboxylic acid + (3-phenoxyphenyl)methanol = cis-permethrin + H2O
Mass and charge balanced.
Compounds:
- 3-(2,2-dichlorovinyl)-2,2-dimethylcyclopropanecarboxylic acid (MNXM1105845; chebi:39308), C8H10Cl2O2, charge 0, SMILES CC1(C)C(C=C(Cl)Cl)C1C(=O)O
- (3-phenoxyphenyl)methanol (MNXM4917; chebi:62527), C13H12O2, charge 0, SMILES OCC1=CC(OC2=CC=CC=C2)=CC=C1
- cis-permethrin (MNXM1108252; chebi:233594), C21H20Cl2O3, charge 0, SMILES CC1(C)[C@H](C(=O)OCC2=CC(OC3=CC=CC=C3)=CC=C2)[C@@H]1C=C(Cl)Cl
- H2O (WATER; mnx:WATER), H2O, charge 0, SMILES [H]O[H]
EC numbers: 3.1.1.1 (carboxylesterase); 3.1.1.88 (pyrethroid hydrolase)

The same reaction in each source database:
- SABIO-RK 9967: H2O + cis-Permethrin = 3-Phenoxybenzyl alcohol + cis-Dichlorochrysanthemic acid
